Relations of Homo sapiens PRR5L in Comparative Toxicogenomics Database, through Pathway Commons
Pathway Commons computed the links between genes from records about chemicals. Many just mean that two genes share a chemical or a treatment in the cited papers.

PRR5L has its expression controlled by NOG [PMID 27188386]; TGFB1 [PMID 30165855].
PRR5L is affected by 17beta-estradiol [PMID 23019147, 30165855]; 5-aza-2'-deoxycytidine [PMID 23300844]; Arsenic [PMID 25304211, 32525701]; BKM120 [PMID 36139627]; CH-223191 [PMID 28655636]; N(alpha)-methyl-L-tryptophan [PMID 31054353]; N-Nitrosopyrrolidine [PMID 32234424]; O-methyleugenol [PMID 32234424]; S-(1,2-dichlorovinyl)-L-cysteine [PMID 35811015]; Zinc deficiency [PMID 22171008]; acrolein [PMID 32699268]; aflatoxin B1 [PMID 27153756]; alpha-pinene [PMID 32699268]; benzo[a]pyrene [PMID 27901495, 32234424]; benzo[e]pyrene [PMID 30157460]; bisphenol A [PMID 31601247]; butan-1-ol [PMID 29432896]; butanal [PMID 26079696]; calcitriol [PMID 16002434]; cannabidiol [PMID 33244087]; cisplatin [PMID 23300844]; clothianidin [PMID 31626844]; coumarin [PMID 35688186]; deoxynivalenol [PMID 26763390, 35307453]; diethylstilbestrol [PMID 19371625].
PRR5L is affected by dorsomorphin [PMID 27188386]; lipopolysaccharide [PMID 35811015]; methapyrilene [PMID 30157460]; methotrexate [PMID 24449571]; nickel atom [PMID 23195993]; ozone [PMID 32699268]; paracetamol [PMID 26690555]; silicon dioxide [PMID 25895662]; sodium arsenite [PMID 29301061]; sotorasib [PMID 36139627]; sulforaphane [PMID 31838189]; temozolomide [PMID 31758290]; thimerosal [PMID 27188386]; trametinib [PMID 36139627]; trichostatin A [PMID 24935251]; valproic acid [PMID 17292431, 24383497, 25979313, 28001369]; volatile organic compound [PMID 32699268]; vorinostat [PMID 26272509, 27188386].